MNXR172875: (R,R)-butanediol dehydrogenase

Reaction: acetoin + NADH + H(+) = NAD(+) + (R,S)-butane-2,3-diol
Mass and charge balanced.
EC numbers: 1.1.1.4 ((R,R)-butanediol dehydrogenase)

The same reaction in each source database:
- SABIO-RK 15101: NAD+ + erythro-2,3-Butanediol = NADH + H+ + Acetoin
